proline-rich protein 5
KEGG ortholog K20411
Symbol: PRR5, PROTOR

[Pathways]
* mTOR signaling pathway (map04150)

[Functional classification]
* KEGG Orthology (KO) > Brite Hierarchies > Protein families: genetic information processing > Membrane trafficking
* Membrane trafficking > Autophagy > Other autophagy associated proteins > mTORC2 complex

[Genes in model organisms]
* Homo sapiens (human): PRR5, PRR5L
* Mus musculus (house mouse): Prr5, Prr5l
* Rattus norvegicus (rat): Prr5, Prr5l
* Danio rerio (zebrafish): prr5b, prr5a, prr5l

[References]
* Johnstone CN et al. PRR5 encodes a conserved proline-rich protein predominant in kidney: analysis of genomic organization, expression, and mutation status in breast and colorectal carcinomas. Genomics 85:338-51 (2005) doi:10.1016/j.ygeno.2004.11.002
* Pearce LR et al. Identification of Protor as a novel Rictor-binding component of mTOR complex-2. Biochem J 405:513-22 (2007) doi:10.1042/BJ20070540
